Equation: CMP + phosphate = cytosine + alpha-D-ribose 1,5-bisphosphate
Left side:
- CMP [cytidine 5'-monophosphate(2−)]: CHEBI:60377; formula C9H12N3O8P, charge -2; SMILES Nc1ccn([C@@H]2O[C@H](COP(=O)([O-])[O-])[C@@H](O)[C@H]2O)c(=O)n1
- phosphate [hydrogenphosphate]: CHEBI:43474; formula HO4P, charge -2; SMILES O=P([O-])([O-])O
Right side:
- cytosine: CHEBI:16040; formula C4H5N3O, charge 0; SMILES Nc1cc[nH]c(=O)n1
- alpha-D-ribose 1,5-bisphosphate [α-D-ribose 1,5-bisphosphate(4−)]: CHEBI:68688; formula C5H8O11P2, charge -4; SMILES O=P([O-])([O-])OC[C@H]1O[C@H](OP(=O)([O-])[O-])[C@H](O)[C@@H]1O
Reaction SMILES (left to right): NC1=NC(=O)N([C@@H]2O[C@H](COP(=O)([O-])[O-])[C@@H](O)[C@H]2O)C=C1.O=P([O-])([O-])O>>NC1=NC(=O)NC=C1.O=P([O-])([O-])OC[C@H]1O[C@H](OP(=O)([O-])[O-])[C@H](O)[C@@H]1O
Status: approved, chemically balanced.

Enzymes curated in Swiss-Prot (29 proteins, 28 organisms):
- Thermococcus kodakarensis (strain ATCC BAA-918 / JCM 12380 / KOD1) (Pyrococcus kodakaraensis (strain KOD1)): deoA (Q5JCX3; experimental; PMID:23065974)
- Archaeoglobus fulgidus (strain ATCC 49558 / DSM 4304 / JCM 9628 / NBRC 100126 / VC-16): AF_1342 (O28927; by sequence model); AF_1341 (O28928; by sequence model)
- Hyperthermus butylicus (strain DSM 5456 / JCM 9403 / PLM1-5): Hbut_0381 (A2BJU0; by sequence model)
- Methanocaldococcus jannaschii (strain ATCC 43067 / DSM 2661 / JAL-1 / JCM 10045 / NBRC 100440) (Methanococcus jannaschii): MJ0667 (Q58081; by sequence model)
- Methanocella arvoryzae (strain DSM 22066 / NBRC 105507 / MRE50): UNCMA_17660 (Q0W5A8; by sequence model)
- Methanococcoides burtonii (strain DSM 6242 / NBRC 107633 / OCM 468 / ACE-M): Mbur_0255 (Q12Z64; by sequence model)
- Methanococcus aeolicus (strain ATCC BAA-1280 / DSM 17508 / OCM 812 / Nankai-3): Maeo_0618 (A6UUN0; by sequence model)
- Methanococcus maripaludis (strain C5 / ATCC BAA-1333): MmarC5_1346 (A4FZL0; by sequence model)
- Methanococcus maripaludis (strain C6 / ATCC BAA-1332): MmarC6_0624 (A9A6M7; by sequence model)
- Methanococcus maripaludis (strain C7 / ATCC BAA-1331): MmarC7_1329 (A6VIW6; by sequence model)
- Methanococcus maripaludis (strain DSM 14266 / JCM 13030 / NBRC 101832 / S2 / LL): MMP0327 (Q6M0E4; by sequence model)
- Methanococcus vannielii (strain ATCC 35089 / DSM 1224 / JCM 13029 / OCM 148 / SB): Mevan_1338 (A6URW3; by sequence model)
- Methanocorpusculum labreanum (strain ATCC 43576 / DSM 4855 / Z): Mlab_0067 (A2SPI9; by sequence model)
- Methanoculleus marisnigri (strain ATCC 35101 / DSM 1498 / JR1): Memar_0551 (A3CSY4; by sequence model)
- Methanoregula boonei (strain DSM 21154 / JCM 14090 / 6A8): Mboo_0523 (A7I5N0; by sequence model)
- Methanosarcina acetivorans (strain ATCC 35395 / DSM 2834 / JCM 12185 / C2A): MA_3242 (Q8TL01; by sequence model)
- Methanosarcina barkeri (strain Fusaro / DSM 804): Mbar_A3188 (Q466X0; by sequence model)
- Methanosarcina mazei (strain ATCC BAA-159 / DSM 3647 / Goe1 / Go1 / JCM 11833 / OCM 88) (Methanosarcina frisia): MM_0087 (Q8Q0P9; by sequence model)
- Methanospirillum hungatei JF-1 (strain ATCC 27890 / DSM 864 / NBRC 100397 / JF-1): Mhun_2262 (Q2FTS5; by sequence model)
- Methanothrix thermoacetophila (strain DSM 6194 / JCM 14653 / NBRC 101360 / PT) (Methanosaeta thermophila): Mthe_0462 (A0B6C9; by sequence model)
- Natronomonas pharaonis (strain ATCC 35678 / DSM 2160 / CIP 103997 / JCM 8858 / NBRC 14720 / NCIMB 2260 / Gabara) (Halobacterium pharaonis): deoA (Q3IP82; by sequence model)
- Pyrococcus abyssi (strain GE5 / Orsay): deoA (Q9V163; by sequence model)
- Pyrococcus furiosus (strain ATCC 43587 / DSM 3638 / JCM 8422 / Vc1): PF1607 (Q8U0I2; by sequence model)
- Pyrococcus horikoshii (strain ATCC 700860 / DSM 12428 / JCM 9974 / NBRC 100139 / OT-3): PH1598 (O59251; by sequence model)
- Thermococcus gammatolerans (strain DSM 15229 / JCM 11827 / EJ3): TGAM_1786 (C5A1L9; by sequence model)
- Thermococcus onnurineus (strain NA1): TON_1062 (B6YWT7; by sequence model)
- Thermococcus sibiricus (strain DSM 12597 / MM 739): TSIB_0680 (C6A2A0; by sequence model)
- Thermofilum pendens (strain DSM 2475 / Hrk 5): Tpen_0093 (A1RWC3; by sequence model)

Literature: PMID:17303759, PMID:23065974

Enzyme classification: EC 2.4.2.57, AMP phosphorylase
Rhea entry RHEA:36987.
